Chlorodiphenyl (54% Chlorine)
Drosophila melanogaster, Comparative Toxicogenomics Database, MeSH D020111

Chlorodiphenyl (54% Chlorine) results in increased expression of mRNA:
- Cyp6a2 (PMID 20582327)
